putative multicomponent Na+:H+ antiporter subunit B
KEGG ortholog K07242

[Genes in model organisms]
- Synechocystis sp. PCC 6803: slr2011
